Proposed working model
Enriched gestation activates the IGF pathway to evoke embryo-adult benefits to prevent Alzheimer’s disease. Enjie Liu, et al. Transl Neurodegener. 2019;8:8. PMC6399936, F8

Proposed working model. Gestational environment enrichment (GEE) in mothers (F0) upregulates IGF1/IGF1R in offspring (F1, embryo and the adults), which in turn phosphorylates/activates ERK and CaMKIV. The phosphorylated pY172-CaMKIV is translocated to the nuclear fraction where it phosphorylates HAT (CBP), thus inducing hyperacetylation at bdnf promoters and upregulating BDNF expression. BDNF preserves synaptic plasticity and improves AD pathologies, which eventually leads to an improved spatial memory capacity. Blockade of HAT, CaMKIV, ERK, and IGF1R abolishes the beneficial effects of GEE

Candidate Mus musculus genes, from OCR of the figure and alias matching: Igf1, Igf1r, ac, H3
